pyruvate fermentation to (R)-lactate

Organisms with evidence: Chlamydomonas reinhardtii, Leuconostoc mesenteroides subsp. cremoris, Lactiplantibacillus plantarum, Escherichia coli str. K-12 substr. MG1655, Enterococcus faecium
Source: MetaCyc

Steps:
1. pyruvate + NADH + H+ <=> (R)-lactate + NAD+ (EC 1.1.1.28; DLACTDEHYDROGNAD-RXN)
   enzyme: D-lactate dehydrogenase [Chlamydomonas reinhardtii], encoded by LDH1 (B0LUZ5)
   enzyme: D-lactate dehydrogenase, gene not recorded (protein D-lactate dehydrogenase subunit); inhibited by arsenate, Mg2+, hydroxylamine, ATP, 2,4-dinitrophenol, EDTA, azide
   enzyme: D-lactate dehydrogenase [Leuconostoc mesenteroides], encoded by D-ldh (P51011)
   enzyme: D-lactate dehydrogenase [Lactobacillus plantarum], encoded by ldhD (lp_2057); cofactors: NAD+
   enzyme: D-lactate dehydrogenase [Escherichia coli], encoded by ldhA (b1380); activated by 2-oxobutanoate, pyruvate (allosteric); inhibited by ATP, oxamate (mixed); located in cytosol
   enzyme: D-lactate dehydrogenase [Enterococcus faecium], encoded by vanH (Q7B609)

Genes (5): LDH1, D-ldh, ldhD, ldhA, vanH

Identifier: PWY-8274
Synonyms: pyruvic acid fermentation to D-lactic acid
Pathway class: Pyruvate Fermentation to Lactate
Expected taxonomic range: Archaea; Eukaryota; Bacteria
